CD80 (CD80 molecule)
Signalling relations curated in SPIKE. Organism: Homo sapiens.

- Upstream: IRF3 regulates (effect not stated) CD80 by indirect. Extracted automatically from Kegg XML filespath:hsa04620
- Downstream: CD80 activates (+) CD28 by physical interaction [Riha 2010, PMID 21487479]
- Interacts with: CD28 (IP) [PMID 15610849, 21487479]; CTLA4 (Y2H) [PMID 7545666, 17145710]